Proteasome inhibitor
KEGG drug group DG03134

Class
Antineoplastic

Members
Bortezomib
D03150  Bortezomib (JAN/USAN/INN)  <JP/US>
D12311  Bortezomib hydrate (JAN)  <JP>
D08880  Carfilzomib (JAN/USAN/INN)  <JP/US>
Ixazomib
D10130  Ixazomib (USAN)
D10131  Ixazomib citrate (JAN/USAN)  <JP/US>
D09640  Marizomib (USAN/INN)
D10110  Delanzomib (USAN)
D10318  Oprozomib (USAN/INN)

Comment
ATC code: L01XG
